Organism: Bos taurus
Type: enzyme
General function: Involved in chloride channel activity
Specific function: Probable chloride channel. May be involved in cell adhesion (By similarity).

## Associated metabolites
Chlorine

Protein: Protein tweety homolog 1 (gene TTYH1, UniProt Q2KJ98, BMDBP01868)